Reaction: 2-oxoglutarate + taurine = sulfoacetaldehyde + L-glutamate
Mass and charge balanced.
Compounds:
- 2-oxoglutarate (MNXM1368744; chebi:16810), C5H4O5, charge -2, SMILES O=C([O-])CCC(=O)C(=O)[O-]
- taurine (MNXM282; chebi:507393), C2H7NO3S, charge 0, SMILES [NH3+]CCS(=O)(=O)[O-]
- sulfoacetaldehyde (MNXM434; chebi:58246), C2H3O4S, charge -1, SMILES O=CCS(=O)(=O)[O-]
- L-glutamate (MNXM741173; chebi:29985), C5H8NO4, charge -1, SMILES [NH3+][C@@H](CCC(=O)[O-])C(=O)[O-]

The same reaction in each source database:
- KEGG: Taurine + 2-Oxoglutarate <=> Sulfoacetaldehyde + L-Glutamate
- MetaCyc: taurine + 2-oxoglutarate <=> L-glutamate + sulfoacetaldehyde
- Rhea: taurine + 2-oxoglutarate = sulfoacetaldehyde + L-glutamate
- ModelSEED: 2-Oxoglutarate + Taurine = L-Glutamate + Sulfoacetaldehyde
- VMH: 2-Oxoglutarate + Taurine => L-glutamate + Sulfoacetaldehyde

Names: taurine:2-oxoglutarate aminotransferase; R01684; Taurine:2-oxoglutarate aminotransferase; taurine aminotransferase; taurine transaminase; taurine-2-oxoglutarate transaminase; taurine-alpha-ketoglutarate aminotransferase; taurine-glutamate transaminase; taurine--2-oxoglutarate transaminase
EC numbers: 2.6.1.55 (taurine--2-oxoglutarate transaminase)
Source identifiers: KEGG R01684, MetaCyc RXN-2301, Rhea 16353, ModelSEED rxn01233, VMH TARNAT
MetaNetX MNXR107118
